37 reactions in ModelSEED biochemistry, ordered through shared intermediates.

1. H2O + Dolichyl phosphate <=> Phosphate + Dolichol
  dolichyl-phosphate phosphohydrolase, rxn05912; EC 3.1.3.51
2. CTP + Dolichol <=> H+ + CDP + Dolichyl phosphate
  CTP:dolichol O-phosphotransferase, rxn05920; EC 2.7.1.108
3. UDP-glucose + Dolichyl phosphate <=> UDP + Dolichyl beta-D-glucosyl phosphate
  UDPglucose:dolichyl-phosphate beta-D-glucosyltransferase, rxn05914; EC 2.4.1.117
4. H2O + Dolichyl beta-D-glucosyl phosphate <=> D-Glucose + H+ + Dolichyl phosphate
  Dolichyl-beta-D-glucosyl-phosphate dolichylphosphohydrolase, rxn05915; EC 3.1.4.48
5. UDP-N-acetylglucosamine + Dolichyl phosphate <=> UMP + N-Acetyl-D-glucosaminyldiphosphodolichol
  UDP-N-acetyl-D-glucosamine:dolichyl-phosphate N-acetyl-D-glucosamine phosphotransferase, rxn05916; EC 2.7.8.15
6. UDP-N-acetylglucosamine + N-Acetyl-D-glucosaminyldiphosphodolichol <=> UDP + N,N'-Chitobiosyldiphosphodolichol
  unnamed reaction, rxn39565
7. GDP-mannose + N,N'-Chitobiosyldiphosphodolichol <=> GDP + (GlcNAc)2(Man)1(PP-Dol)1
  unnamed reaction, rxn39567
8. GDP-mannose + (GlcNAc)2(Man)1(PP-Dol)1 <=> GDP + (GlcNAc)2(Man)2(PP-Dol)1
  R_R05973_c, rxn31488
9. GDP-mannose + (GlcNAc)2(Man)2(PP-Dol)1 <=> GDP + (GlcNAc)2(Man)3(PP-Dol)1
  GDP-D-mannose:D-Man-alpha-(1->3)-D-Man-beta-(1->4)-D-GlcNAc-beta-(1->4)-D-GlcNAc-diphosphodolichol alpha-6-mannosyltransferase, rxn39666
10. GDP-mannose + (GlcNAc)2(Man)3(PP-Dol)1 <=> GDP + (GlcNAc)2(Man)4(PP-Dol)1
  GDP-mannose:glycolipid 1,2-alpha-D-mannosyltransferase, rxn39611
11. GDP-mannose + (GlcNAc)2(Man)4(PP-Dol)1 <=> GDP + (GlcNAc)2(Man)5(PP-Dol)1
  glycosyl transferase family 1 protein, rxn31715; EC 2.4.1.131
12. Dolichyl phosphate D-mannose + (GlcNAc)2(Man)5(PP-Dol)1 <=> Dolichyl phosphate + (GlcNAc)2(Man)6(PP-Dol)1
  R_R06258_c, rxn31499
13. GDP-mannose + Dolichyl phosphate <=> GDP + Dolichyl phosphate D-mannose
  GDPmannose:dolichyl-phosphate O-beta-D-mannosyltransferase, rxn05918; EC 2.4.1.83
14. Dolichyl phosphate D-mannose + (GlcNAc)2(Man)6(PP-Dol)1 <=> Dolichyl phosphate + (GlcNAc)2(Man)7(PP-Dol)1
  R_R06259_c, rxn31500
15. Dolichyl phosphate D-mannose + (GlcNAc)2(Man)7(PP-Dol)1 <=> Dolichyl phosphate + (GlcNAc)2(Man)8(PP-Dol)1
  unnamed reaction, rxn39676
16. Dolichyl phosphate D-mannose + (GlcNAc)2(Man)8(PP-Dol)1 <=> Dolichyl phosphate + (GlcNAc)2(Man)9(PP-Dol)1
  R_R06261_c, rxn31501
17. (GlcNAc)2(Man)9(PP-Dol)1 + Dolichyl D-glucosyl phosphate <=> Dolichyl phosphate + (Glc)1(GlcNAc)2(Man)9(PP-Dol)1
  R_R06262_c, rxn31502
18. (Glc)1(GlcNAc)2(Man)9(PP-Dol)1 + Dolichyl D-glucosyl phosphate <=> Dolichyl phosphate + (Glc)2(GlcNAc)2(Man)9(PP-Dol)1
  R_R06263_c, rxn31503
19. (Glc)2(GlcNAc)2(Man)9(PP-Dol)1 + Dolichyl D-glucosyl phosphate <=> Dolichyl phosphate + (Glc)3(GlcNAc)2(Man)9(PP-Dol)1
  R_R06264_c, rxn31504
20. Protein asparagine + (Glc)3(GlcNAc)2(Man)9(PP-Dol)1 <=> Dolichyl diphosphate + (Glc)3(GlcNAc)2(Man)9(Asn)1
  R_R05976_c, rxn31489
21. H2O + Dolichyl diphosphate <=> Phosphate + 2 H+ + Dolichyl phosphate
  Dolichyl-diphosphate phosphohydrolase, rxn05913; EC 3.6.1.43
22. H2O + Dolichyl beta-D-glucosyl phosphate <=> H+ + beta-D-Glucose + Dolichyl phosphate
  Dolichyl-beta-D-glucosyl-phosphate dolichylphosphohydrolase, rxn15104; EC 3.1.4.48
23. H2O + Dolichyl beta-D-glucosyl phosphate <=> H+ + Dolichyl phosphate + alpha-D-Glucose
  Dolichyl-beta-D-glucosyl-phosphate dolichylphosphohydrolase, rxn15105; EC 3.1.4.48
24. 4 H2O + (GlcNAc)2(Man)9(Asn)1 <=> 4 D-Mannose + (GlcNAc)2(Man)5(Asn)1
  R_R05982_c, rxn31491
25. UDP-N-acetylglucosamine + (GlcNAc)2(Man)5(Asn)1 <=> UDP + (GlcNAc)3(Man)5(Asn)1
  R_R05983_c, rxn31492
26. 2 H2O + (GlcNAc)3(Man)5(Asn)1 <=> 2 D-Mannose + (GlcNAc)3(Man)3(Asn)1
  R_R05984_c, rxn31493
27. UDP-N-acetylglucosamine + (GlcNAc)3(Man)3(Asn)1 <=> UDP + (GlcNAc)4(Man)3(Asn)1
  unnamed reaction, rxn39575
28. UDP-N-acetylglucosamine + (GlcNAc)4(Man)3(Asn)1 <=> UDP + (GlcNAc)5(Man)3(Asn)1
  unnamed reaction, rxn39576
29. H2O + (Glc)3(GlcNAc)2(Man)9(Asn)1 <=> D-Glucose + (Glc)2(GlcNAc)2(Man)9(Asn)1
  unnamed reaction, rxn39572
30. H2O + (Glc)2(GlcNAc)2(Man)9(Asn)1 <=> D-Glucose + (Glc)1(GlcNAc)2(Man)9(Asn)1
  unnamed reaction, rxn39573
31. H2O + (Glc)1(GlcNAc)2(Man)9(Asn)1 <=> D-Glucose + (GlcNAc)2(Man)9(Asn)1
  unnamed reaction, rxn39574
32. UDP-N-acetylglucosamine + (GlcNAc)4(Man)3(Asn)1 <=> UDP + (GlcNAc)5(Man)3(Asn)1
  unnamed reaction, rxn39577
33. UDP-N-acetylglucosamine + (GlcNAc)5(Man)3(Asn)1 <=> UDP + (GlcNAc)6(Man)3(Asn)1
  unnamed reaction, rxn39581
34. UDP-N-acetylglucosamine + (GlcNAc)6(Man)3(Asn)1 <=> UDP + (GlcNAc)7(Man)3(Asn)1
  unnamed reaction, rxn39582
35. GDP-L-fucose + (GlcNAc)4(Man)3(Asn)1 <=> GDP + (GlcNAc)4(LFuc)1(Man)3(Asn)1
  unnamed reaction, rxn39578
36. 2 UDP-galactose + (GlcNAc)4(LFuc)1(Man)3(Asn)1 <=> 2 UDP + (Gal)2(GlcNAc)4(LFuc)1(Man)3(Asn)1
  UDP-galactose:N-acetyl-beta-D-glucosaminylglycopeptide beta-1,4-galactosyltransferase, rxn39579
37. 2 CMP-N-acetylneuraminate + (Gal)2(GlcNAc)4(LFuc)1(Man)3(Asn)1 <=> 2 CMP + DS 3
  CMP-N-acetylneuraminate:beta-D-galactosyl 1,4-N-acetyl-beta-D-glucosamine alpha 2,6-N-acetylneuraminyltransferase, rxn39580

These steps belong to the KEGG pathway N-Glycan biosynthesis.